Organism: Homo sapiens
Location: Mitochondrion (Potential)
General function: Involved in coproporphyrinogen oxidase activity
Specific function: May be involved in porphyrin cofactor biosynthesis
Domains: Radical_SAM (PF04055), HemN_C (PF06969)

Associated metabolites
S-Adenosylmethionine

Gene Ontology
Component: cell part; intracellular part; cytoplasm
Function: binding; catalytic activity; oxidoreductase activity; oxidoreductase activity, acting on the ch-ch group of donors; metal cluster binding; iron-sulfur cluster binding; oxidoreductase activity, acting on the ch-ch group of donors, oxygen as acceptor; coproporphyrinogen oxidase activity
Process: metabolic process; nitrogen compound metabolic process; tetrapyrrole metabolic process; porphyrin metabolic process; oxidation reduction; porphyrin biosynthetic process

References
PMID 14702039, PMID 15489334

Protein: Radical S-adenosyl methionine domain-containing protein 1, mitochondrial (gene RSAD1, UniProt Q9HA92, HMDBP09033, locus 17q21.33); also called Oxygen-independent coproporphyrinogen-III oxidase-like protein RSAD1